Several inhibitors linked to the PI3K/AKT/mTOR/PTEN signaling pathway are shown
Roles of PI3K/AKT/PTEN Pathway as a Target for Pharmaceutical Therapy. Satoru Matsuda, et al. Open Med Chem J. 2013;7:23-29. PMC3821079, F3

Several inhibitors linked to the PI3K/AKT/mTOR/PTEN signaling pathway are shown. Arrowhead means stimulation whereas hammerhead represents inhibition, suggesting implication of PI3K/AKT/mTOR/PTEN modulators for pharmaceutical therapy of various diseases.

Text mining of the figure suggests these Homo sapiens genes: PTEN, TSC2, TSC1, MTOR, CTNNB1
